Id2: innate immunity interactions
Curated in InnateDB. Organism: Mus musculus.

Nfil3 interacts with Id2 (physical association; Id2 dna). chromatin immunoprecipitation assay, common lymphoid progenitor, bone marrow, PMID 25801035
Ppp1ca interacts with Id2 (physical association). coimmunoprecipitation, epithelial cell of lung, lung epithelium, PMID 17274640; anti bait coimmunoprecipitation, fetal lung epithelial cells (FLECs), PMID 17274640; antibody array, fetal lung epithelial cells (FLECs), PMID 17274640; affinity chromatography technology, PMID 17274640